Pathway figure: (3R)-acetoin biosynthesis pathway of C
Paper: Engineering central pathways for industrial-level (3R)-acetoin biosynthesis in Corynebacterium glutamicum. Lingxue Lu, et al. Microb Cell Fact. 2020;19:102. PMC7216327, F1

Caption: The (3R)-acetoin biosynthesis pathway of C. glutamicum. Genes manipulated in this study are indicated in red. The bold arrows indicate metabolic fluxes increased by overexpression of the corresponding genes. The gray arrows indicate the reactions leading to a byproduct or presumably irrelevant reactions. Deleted genes are indicated with crosses. Downregulated genes are indicated with dashed arrows. Abbreviations: GAP, glyceraldehyde-3-phosphate; DHAP, dihydroxyacetone phosphate; DHA, dihydroxyacetone; G3P, sn-glycerol 3-phosphate; PEP, phosphoenolpyruvate; OAA, oxaloacetate. Genes and their encoded enzymes: alsS, acetolactate synthase; alsD, acetolactate decarboxylase; ppc, phosphoenolpyruvate carboxylase; pyc, pyruvate carboxylase; icd, isocitrate dehydrogenase; gltA, citrate synthase. pta, phosphotransacetylase; ackA, acetate kinase; aceE, E1 component of the pyruvate dehydrogenase complex; nagD, putative phosphatase; butA, 2,3-butanediol dehydrogenase
